HERC6 (Homo sapiens): relations recorded in Comparative Toxicogenomics Database
Gene-to-gene relations here were derived automatically, often by joining two papers through a shared chemical. They need not mean that one gene acts on the other.

HERC6 has its expression controlled by IFNA1 [PMID 20370541]; IFNA13 [PMID 20370541]; NOG [PMID 27188386].
HERC6 is affected by (-)-epigallocatechin 3-gallate [PMID 22079256]; 17beta-estradiol [PMID 19619570, 21185374]; 17beta-hydroxy-5alpha-androstan-3-one [PMID 29581250]; 2,2',4,4'-Tetrabromodiphenyl ether [PMID 23146750]; 2,3,7,8-tetrachlorodibenzodioxine [PMID 19619570, 34747641]; 5-aza-2'-deoxycytidine [PMID 21095227]; 6alpha-methylprednisolone [PMID 19192274]; BKM120 [PMID 36139627]; CGP 52608 [PMID 28238834]; N(alpha)-methyl-L-tryptophan [PMID 31054353]; S-(1,2-dichlorovinyl)-L-cysteine [PMID 35811015]; aflatoxin B1 [PMID 21641981]; all-trans-retinoic acid [PMID 23830798, 33167477]; azathioprine [PMID 19192274]; benzo[a]pyrene [PMID 27901495]; butanal [PMID 26079696]; cyclosporin A [PMID 20106945, 22147139]; diclofenac [PMID 19192274]; disodium selenite [PMID 18175754]; dorsomorphin [PMID 27188386]; doxorubicin [PMID 29803840]; entinostat [PMID 26272509, 27188386]; gold molecular entity [PMID 34973136]; lipopolysaccharide [PMID 35811015]; methotrexate [PMID 19192274].
HERC6 is affected by nickel atom [PMID 25583101]; nickel sulfate [PMID 22714537]; paracetamol [PMID 26690555, 33387578]; perfluorooctanoic acid [PMID 37738295]; potassium chromate [PMID 22079256]; prednisolone [PMID 19192274]; sodium aurothiomalate [PMID 19192274]; sodium dodecyl sulfate [PMID 31734321]; sotorasib [PMID 36139627]; sulforaphane [PMID 31838189]; sunitinib [PMID 31533062]; temozolomide [PMID 31758290]; trametinib [PMID 36139627]; triclosan [PMID 30510588]; urethane [PMID 28818685]; valproic acid [PMID 23179753, 24383497, 24935251, 26272509, 27188386, 28001369 and 1 more]; zidovudine [PMID 20370541].
HERC6 is in a complex with RORA.